Automatic matches of the figure's words to Homo sapiens gene names (unchecked): TH, COMT, DBH, DHFR, PNMT

Caption: Monoamine neurotransmitter metabolic pathway. Overview of monoamine neurotransmitter synthesis and metabolism in neurons. Tyrosine and tryptophan are converted into monoamines—dopamine, norepinephrine, epinephrine, and serotonin through sequential enzymatic reactions involving key enzymes: GTPCH 1, PTPS, SR, DHPR, PCD, TpH, TH, AADC, DBH and PNMT (Red ovals). Essential cofactors include BH4 (yellow box) and PLP (orange box). Metabolism of these neurotransmitters occurs via MAO and COMT, yielding major end-products: HVA, MHPG, Vanillylmandelic acid (VMA) (blue boxes) and 5-HIAA (purple box). BH4 is synthesized via the de novo pathway (through 6-PTP and Oxo-PH4) or alternatively via the salvage pathway (via sepiapterin and 7,8-BH2), and the recycling pathway (via quinonoid form of BH2, qBH2).The table categorizes the key metabolites, enzymes and Cofactors from the pathway
Paper: Burden and severity of inherited monoamine neurotransmitter rare genetic disorders in India. Runa Hamid, et al. Orphanet J Rare Dis. 2026;21(NA). PMC13147586, F1
Pathway figure: Monoamine neurotransmitter metabolic pathway
